Automatic matches of the figure's words to Homo sapiens gene names (unchecked): MT1A

Caption: Model of the Subcellular Organization of Avenacin A-1 Biosynthesis in Oat.The acyl group of avenacin A-1 originates from the shikimate pathway in the plastid. Anthranilate (Anth) (which fluoresces purple under UV illumination) is methylated by MT1 (encoded by Sad9) to produce N-methyl anthranilate (NMA) (which fluoresces blue) and then glucosylated by UGT74H5 to give N-methyl anthraniloyl-O-glucose (NMA-Glc). NMA-Glc is transported into the vacuole by an unknown mechanism, where it serves as the acyl donor substrate for SCPL1 (SAD7). The triterpene glycoside is synthesized from the cytoplasmic mevalonate (MVA) pathway products, and the early steps are catalyzed by β-amyrin synthase (SAD1/AsβAS1) and CYP51H10 (SAD2). These steps are likely to be associated with the endoplasmic reticulum (ER) membrane (). Des-acyl avenacin A is then formed by a series of as yet uncharacterized oxidation and glycosylation steps. The triterpene glycoside is transported into the vacuole, either by a vacuolar membrane transporter or possibly through vesicular trafficking from the endoplasmic reticulum to the vacuole.
Paper: Modularity of Plant Metabolic Gene Clusters: A Trio of Linked Genes That Are Collectively Required for Acylation of Triterpenes in Oat. Sam T. Mugford, et al. Plant Cell. 2013 Mar;25(3):1078-1092. PMC3634678, F8
Pathway figure: Model of the Subcellular Organization of Avenacin A-1 Biosynthesis in Oat.The acyl group of avenacin A-1 originates from the shikimate pathway in the plastid
